MNXR160428: reaction in the MetaNetX namespace

Reaction: 1000 2-acyl-sn-glycero-3-phosphatidylcholine (MNXM1092530) + 41 Beta hydroxy dodecanoic acid (MNXM1092603) + 15 Decanoic acid (MNXM1092834) + 48 Dodecanoic acid (MNXM1092907) + 17 Heptadecanoic acid (MNXM1093151) + 16 Heptadecenoic acid (MNXM1093154) + 281 Hexadecanoic acid (MNXM1093159) + 192 Hexadecenoic acid (MNXM1093163) + 8 Octadecanoic acid (MNXM1093478) + 375 Octadecenoic acid (MNXM1093483) + 3 Pentadecanoic acid (MNXM1093931) + 3 Tetradecanoic acid (MNXM1094280) = 1000 Phosphatidylcholine(16:0/16:0) (MNXM1093717)
Not balanced or not checked.
Compounds:
- 2-acyl-sn-glycero-3-phosphatidylcholine (MNXM1092530; biggM:agpc23)
- Beta hydroxy dodecanoic acid (MNXM1092603; biggM:bhdodec)
- Decanoic acid (MNXM1092834; biggM:decacid)
- Dodecanoic acid (MNXM1092907; biggM:dodecacid)
- Heptadecanoic acid (MNXM1093151; biggM:hepadecacid)
- Heptadecenoic acid (MNXM1093154; biggM:hepedecacid)
- Hexadecanoic acid (MNXM1093159; biggM:hexadecacid)
- Hexadecenoic acid (MNXM1093163; biggM:hexedecacid)
- Octadecanoic acid (MNXM1093478; biggM:octadecacid)
- Octadecenoic acid (MNXM1093483; biggM:octedecacid)
- Pentadecanoic acid (MNXM1093931; biggM:pendecacid)
- Tetradecanoic acid (MNXM1094280; biggM:tetdecacid)
- Phosphatidylcholine(16:0/16:0) (MNXM1093717; biggM:pc160)

The same reaction in each source database:
- BiGG PCPHL: 0.015 Decanoic acid + 0.048 Dodecanoic acid + 0.003 Tetradecanoic acid + 0.003 Pentadecanoic acid + 0.281 Hexadecanoic acid + 0.192 Hexadecenoic acid + 0.017 Heptadecanoic acid + 0.016 Heptadecenoic acid + 0.008 Octadecanoic acid + 0.375 Octadecenoic acid + 0.041 Beta hydroxy dodecanoic acid + 2-acyl-sn-glycero-3-phosphatidylcholine = Phosphatidylcholine(16:0/16:0)
